Relations of Homo sapiens 7-dehydrodesmosterol in Recon X, through Pathway Commons
Pathway Commons derived these pairs by rule from the database's reactions. Any PMIDs belong to those reactions, and may not test the pair.

7-dehydrodesmosterol is produced from 5alpha-cholesta-7,24-dien-3beta-ol [PMID 3997841, 10344195, 12189593, 12812989]; desmosterol [PMID 11111101].
7-dehydrodesmosterol is used to produce desmosterol [PMID 9465114, 10329655, 11111101].